# FGFR signaling pathway
Organism: Drosophila melanogaster
Source: FlyPhoneDB2

Ligand -> receptor pairs (+ joins subunits):
bnl -> btl (high rank; annotation)
dally -> btl (high rank; annotation)
pyr -> btl (high rank; annotation)
ths -> btl (high rank; annotation)
bnl -> htl (high rank; annotation)
pyr -> htl (high rank; annotation)
ths -> htl (high rank; annotation)

Ligand-side genes: bnl; dally (Division abnormally delayed protein); pyr; ths
Receptor genes: btl (Fibroblast growth factor receptor homolog 2); htl (Fibroblast growth factor receptor homolog 1)